# Biosynthesis of secondary metabolites (part 16 of 29)
KEGG reference pathway map01110

Further reactions:
4-Coumaryl alcohol <=> Coumaryl acetate. Reaction R10254: 4-Coumaryl alcohol + Acetyl-CoA <=> Coumaryl acetate + CoA [EC 2.3.1.-]. Catalysed by coniferyl alcohol acyltransferase (CFAT, K17054).
Coumaryl acetate <=> Chavicol. Reaction R10249: Coumaryl acetate + NADPH + H+ <=> Chavicol + NADP+ + Acetate [EC 1.1.1.318]. Catalysed by eugenol synthase (EGS1, K17055).
Chavicol <=> Estragole. Reaction R10251: Chavicol + S-Adenosyl-L-methionine <=> Estragole + S-Adenosyl-L-homocysteine [EC 2.1.1.146]. Catalysed by eugenol/chavicol O-methyltransferase (EOMT1, CVOMT1, K17058).
Coumaryl acetate <=> Isochavicol. Reaction R10289: Coumaryl acetate + NADPH + H+ <=> Isochavicol + Acetate + NADP+ [EC 1.1.1.319]. Catalysed by isoeugenol synthase (IGS1, K17056).
Isochavicol <=> Anethole. Reaction R10252: Isochavicol + S-Adenosyl-L-methionine <=> Anethole + S-Adenosyl-L-homocysteine [EC 2.1.1.279]. Catalysed by trans-anol O-methyltransferase (AIMT1, K17059).
5-O-Caffeoylshikimic acid <=> Caffeate. Reaction R10701: 5-O-Caffeoylshikimic acid + H2O <=> Caffeate + Shikimate [EC 3.1.1.-]. Catalysed by caffeoylshikimate esterase (CSE, K18368).
Sinapoyl aldehyde <=> Sinapoyl-CoA. Reaction R02220: Sinapoyl aldehyde + CoA + NADP+ <=> Sinapoyl-CoA + NADPH + H+ [EC 1.2.1.44]. Catalysed by cinnamoyl-CoA reductase (CCR, K09753).
Sinapoyl aldehyde <=> Sinapate. Reaction R07441: Sinapoyl aldehyde + NAD+ + H2O <=> Sinapate + NADH + H+ [EC 1.2.1.68]. Catalysed by coniferyl-aldehyde dehydrogenase (REF1, K12355).
Sinapoyl aldehyde <=> Sinapate. Reaction R07442: Sinapoyl aldehyde + NADP+ + H2O <=> Sinapate + NADPH + H+ [EC 1.2.1.68]. Catalysed by coniferyl-aldehyde dehydrogenase (REF1, K12355).
Geranylgeranyl diphosphate <=> Phytyl diphosphate. Reaction R02063: Geranylgeranyl diphosphate + 3 H+ + 3 NADPH <=> Phytyl diphosphate + 3 NADP+ [EC 1.3.1.83]. Catalysed by geranylgeranyl diphosphate/geranylgeranyl-bacteriochlorophyllide a reductase (chlP, bchP, K10960).
Geranylgeranyl diphosphate <=> Casbene. Reaction R02064: Geranylgeranyl diphosphate <=> Casbene + Diphosphate [EC 4.2.3.8]. Catalysed by casbene synthase (K12929).
Reaction R06298: Geranylgeranyl diphosphate <=> Copalyl diphosphate [EC 5.5.1.12]. Catalysed by abietadiene/neoabietadiene/copalyl diphosphate synthase (AG22, K12927); levopimaradiene/copalyl diphosphate synthase (TPS-LAS, LPS, K14041); isopimara-7,15-diene synthase /copalyl diphosphate synthase (TPS-ISO, K14042); miltiradiene synthase / copalyl diphosphate synthase (MDS, K18113); levopimaradiene/neoabietadiene/copalyl diphosphate synthase (LPS, K19571); phyllocladan-16alpha-ol/copalyl diphosphate synthase (DC1, K20514).
Copalyl diphosphate <=> Pimaradiene. Reaction R06299: Copalyl diphosphate <=> Pimaradiene + Diphosphate [EC 4.2.3.147]. Catalysed by pimaradiene synthase (PIM1, K20515).
Copalyl diphosphate <=> (-)-Abietadiene. Reaction R06301: Copalyl diphosphate <=> (-)-Abietadiene + Diphosphate [EC 4.2.3.18]. Catalysed by abietadiene/neoabietadiene/copalyl diphosphate synthase (AG22, K12927).
(-)-Abietadiene <=> Abietinol. Reaction R06351: (-)-Abietadiene + [Reduced NADPH---hemoprotein reductase] + Oxygen <=> Abietinol + [Oxidized NADPH---hemoprotein reductase] + H2O [EC 1.14.14.144]. Enzyme: abieta-7,13-diene hydroxylase.
Abietinol <=> Abietal. Reaction R06354: Abietinol + [Reduced NADPH---hemoprotein reductase] + Oxygen <=> Abietal + [Oxidized NADPH---hemoprotein reductase] + 2 H2O [EC 1.14.14.145]. Catalysed by abieta-7,13-dien-18-ol hydroxylase (CYP720B, PTAO, K14040).
Abietal <=> Abietate. Reaction R06357: Abietal + H2O + NAD+ <=> Abietate + NADH + 2 H+ [EC 1.2.1.74]. Enzyme: abieta-7,13-dien-18-al dehydrogenase.
Abietal <=> Abietate. Reaction R12123: Abietal + [Reduced NADPH---hemoprotein reductase] + Oxygen <=> Abietate + [Oxidized NADPH---hemoprotein reductase] + H2O [EC 1.14.14.145]. Catalysed by abieta-7,13-dien-18-ol hydroxylase (CYP720B, PTAO, K14040).
Copalyl diphosphate <=> Levopimaradiene. Reaction R06302: Copalyl diphosphate <=> Levopimaradiene + Diphosphate [EC 4.2.3.32]. Catalysed by levopimaradiene/copalyl diphosphate synthase (TPS-LAS, LPS, K14041); levopimaradiene/neoabietadiene/copalyl diphosphate synthase (LPS, K19571).
Reaction R06352: Levopimaradiene <=> Levopimarinol [EC 1.14.13.-].
Reaction R06355: Levopimarinol <=> Levopimarinal [EC 1.14.13.-].
Reaction R06358: Levopimarinal <=> Levopimaric acid.
Copalyl diphosphate <=> Neoabietadiene. Reaction R06303: Copalyl diphosphate <=> Neoabietadiene + Diphosphate [EC 4.2.3.132]. Catalysed by abietadiene/neoabietadiene/copalyl diphosphate synthase (AG22, K12927); levopimaradiene/neoabietadiene/copalyl diphosphate synthase (LPS, K19571).
Reaction R06353: Neoabietadiene <=> Neoabietinol [EC 1.14.13.-].
Reaction R06356: Neoabietinol <=> Neoabietal [EC 1.14.13.-].
Reaction R06359: Neoabietal <=> Neoabietic acid.
Copalyl diphosphate <=> Palustradiene. Reaction R06304: Copalyl diphosphate <=> Palustradiene + Diphosphate [EC 4.2.3.32]. Catalysed by levopimaradiene/copalyl diphosphate synthase (TPS-LAS, LPS, K14041); levopimaradiene/neoabietadiene/copalyl diphosphate synthase (LPS, K19571).
Reaction R09108: Palustradiene <=> Palustradienol [EC 1.14.13.-].
Reaction R09109: Palustradienol <=> Palustradienal [EC 1.14.13.-].
Reaction R09110: Palustradienal <=> Palustric acid.
Copalyl diphosphate <=> Isopimara-7,15-diene. Reaction R09111: Copalyl diphosphate <=> Isopimara-7,15-diene + Diphosphate [EC 4.2.3.44]. Catalysed by isopimara-7,15-diene synthase /copalyl diphosphate synthase (TPS-ISO, K14042).
Reaction R09112: Isopimara-7,15-diene <=> Isopimaradienol [EC 1.14.13.-].
Reaction R09113: Isopimaradienol <=> Isopimaradienal [EC 1.14.13.-].
Reaction R09114: Isopimaradienal <=> Isopimaric acid.
Copalyl diphosphate <=> Phyllocladan-16alpha-ol. Reaction R09686: Copalyl diphosphate + H2O <=> Phyllocladan-16alpha-ol + Diphosphate [EC 4.2.3.45]. Catalysed by phyllocladan-16alpha-ol/copalyl diphosphate synthase (DC1, K20514).
Copalyl diphosphate <=> Miltiradiene. Reaction R10585: Copalyl diphosphate <=> Miltiradiene + Diphosphate [EC 4.2.3.131]. Catalysed by miltiradiene synthase / copalyl diphosphate synthase (MDS, K18113).
Copalyl diphosphate <=> Nezukol. Reaction R11848: Copalyl diphosphate + H2O <=> Nezukol + Diphosphate [EC 4.2.3.183]. Catalysed by nezukol synthase (TPS2, K22945).
Geranylgeranyl diphosphate <=> Taxa-4(5),11(12)-diene. Reaction R06305: Geranylgeranyl diphosphate <=> Taxa-4(5),11(12)-diene + Diphosphate [EC 4.2.3.17]. Catalysed by taxadiene synthase (TDC1, K12921).
Taxa-4(5),11(12)-diene <=> Taxa-4(20),11(12)-dien-5alpha-ol. Reaction R06306: Taxa-4(5),11(12)-diene + [Reduced NADPH---hemoprotein reductase] + Oxygen <=> Taxa-4(20),11(12)-dien-5alpha-ol + [Oxidized NADPH---hemoprotein reductase] + H2O [EC 1.14.14.176]. Catalysed by taxadiene 5alpha-hydroxylase (K14039).
Taxa-4(20),11(12)-dien-5alpha-ol <=> Taxa-4(20),11(12)-dien-5alpha-yl acetate. Reaction R06307: Taxa-4(20),11(12)-dien-5alpha-ol + Acetyl-CoA <=> Taxa-4(20),11(12)-dien-5alpha-yl acetate + CoA [EC 2.3.1.162]. Catalysed by taxadien-5alpha-ol O-acetyltransferase (TAT, K12923).
Taxa-4(20),11(12)-dien-5alpha-yl acetate <=> Taxa-4(20),11(12)-dien-5alpha-acetoxy-10beta-ol. Reaction R06309: Taxa-4(20),11(12)-dien-5alpha-yl acetate + [Reduced NADPH---hemoprotein reductase] + Oxygen <=> Taxa-4(20),11(12)-dien-5alpha-acetoxy-10beta-ol + [Oxidized NADPH---hemoprotein reductase] + H2O [EC 1.14.14.105]. Catalysed by taxane 10beta-hydroxylase (CYP725A1, K12924).
Taxa-4(20),11(12)-dien-5alpha-acetoxy-10beta-ol <=> 10beta,14beta-Dihydroxytaxa-4(20),11-dien-5alpha-yl acetate. Reaction R09867: Taxa-4(20),11(12)-dien-5alpha-acetoxy-10beta-ol + Oxygen + NADPH + H+ <=> 10beta,14beta-Dihydroxytaxa-4(20),11-dien-5alpha-yl acetate + NADP+ + H2O [EC 1.14.13.146]. Catalysed by taxoid 14beta-hydroxylase (CYP725A3, K20512).
Reaction R06312: Geranylgeranyl diphosphate <=> 9alpha-Copalyl diphosphate [EC 5.5.1.14]. Catalysed by aphidicolan-16beta-ol synthase/syn-copalyl-diphosphate synthase (ACS, K12928); syn-copalyl-diphosphate synthase (CPS4, K14043).
9alpha-Copalyl diphosphate <=> Aphidicolan-16beta-ol. Reaction R06313: 9alpha-Copalyl diphosphate + H2O <=> Aphidicolan-16beta-ol + Diphosphate [EC 4.2.3.42]. Catalysed by aphidicolan-16beta-ol synthase/syn-copalyl-diphosphate synthase (ACS, K12928).
Reaction R06316: Aphidicolan-16beta-ol <=> Aphidicolin.
9alpha-Copalyl diphosphate <=> Stemar-13-ene. Reaction R09115: 9alpha-Copalyl diphosphate <=> Stemar-13-ene + Diphosphate [EC 4.2.3.33]. Catalysed by stemar-13-ene synthase (KSL8, DTC2, K14044).
9alpha-Copalyl diphosphate <=> Stemod-13(17)-ene. Reaction R09116: 9alpha-Copalyl diphosphate <=> Stemod-13(17)-ene + Diphosphate [EC 4.2.3.34]. Catalysed by stemod-13(17)-ene synthase (KSL11, K14045).
Stemod-13(17)-ene <=> syn-Stemoden-19-oate. Reaction R09921: Stemod-13(17)-ene + 3 Oxygen + 3 [Reduced NADPH---hemoprotein reductase] <=> syn-Stemoden-19-oate + 3 [Oxidized NADPH---hemoprotein reductase] + 4 H2O [EC 1.14.14.111, 1.14.13.144]. Catalysed by 9beta-pimara-7,15-diene oxidase (CYP99A2_3, K16085).
9alpha-Copalyl diphosphate <=> 9beta-Pimara-7,15-diene. Reaction R09117: 9alpha-Copalyl diphosphate <=> 9beta-Pimara-7,15-diene + Diphosphate [EC 4.2.3.35]. Catalysed by syn-pimara-7,15-diene synthase (KSL4, DTS2, K14046).
9beta-Pimara-7,15-diene <=> 9beta-Pimara-7,15-dien-19-oate. Reaction R09865: 9beta-Pimara-7,15-diene + 3 Oxygen + 3 [Reduced NADPH---hemoprotein reductase] <=> 9beta-Pimara-7,15-dien-19-oate + 3 [Oxidized NADPH---hemoprotein reductase] + 4 H2O [EC 1.14.14.111]. Catalysed by 9beta-pimara-7,15-diene oxidase (CYP99A2_3, K16085).
Reaction R09118: 9beta-Pimara-7,15-dien-19-oate <=> 3beta-Hydroxy-9beta-pimara-7,15-diene-19,6beta-olide.
3beta-Hydroxy-9beta-pimara-7,15-diene-19,6beta-olide <=> Momilactone A. Reaction R08916: 3beta-Hydroxy-9beta-pimara-7,15-diene-19,6beta-olide + NAD+ <=> Momilactone A + NADH + H+ [EC 1.1.1.295]. Catalysed by momilactone-A synthase (MAS, K13070).
3beta-Hydroxy-9beta-pimara-7,15-diene-19,6beta-olide <=> Momilactone A. Reaction R08917: 3beta-Hydroxy-9beta-pimara-7,15-diene-19,6beta-olide + NADP+ <=> Momilactone A + NADPH + H+ [EC 1.1.1.295]. Catalysed by momilactone-A synthase (MAS, K13070).
9beta-Pimara-7,15-diene <=> 9beta-Pimara-7,15-diene-3beta-ol. Reaction R11980: 9beta-Pimara-7,15-diene + [Reduced NADPH---hemoprotein reductase] + Oxygen <=> 9beta-Pimara-7,15-diene-3beta-ol + [Oxidized NADPH---hemoprotein reductase] + H2O [EC 1.14.14.68]. Catalysed by ent-sandaracopimaradiene 3-hydroxylase / syn-pimaradiene 3-monooxygenase (CYP701A8, K21719).
9alpha-Copalyl diphosphate <=> (12E)-9alpha-Labda-8(17),12,14-triene. Reaction R09899: 9alpha-Copalyl diphosphate <=> (12E)-9alpha-Labda-8(17),12,14-triene + Diphosphate [EC 4.2.3.99]. Catalysed by ent-sandaracopimaradiene/labdatriene synthase (KSL10, K14037).
Reaction R06321: Geranylgeranyl diphosphate <=> Cembrene.
Geranylgeranyl diphosphate <=> all-trans-Pentaprenyl diphosphate. Reaction R07475: Geranylgeranyl diphosphate + Isopentenyl diphosphate <=> all-trans-Pentaprenyl diphosphate + Diphosphate [EC 2.5.1.81]. Catalysed by geranylfarnesyl diphosphate synthase (fgs, K28131).
Geranylgeranyl diphosphate <=> Geranylgeraniol. Reaction R08993: Geranylgeranyl diphosphate + H2O <=> Geranylgeraniol + Diphosphate [EC 3.1.7.5]. Enzyme: geranylgeranyl diphosphate diphosphatase.
Geranylgeraniol <=> Plaunotol. Reaction R09122: Geranylgeraniol + [Reduced NADPH---hemoprotein reductase] + Oxygen <=> Plaunotol + [Oxidized NADPH---hemoprotein reductase] + H2O [EC 1.14.14.146, 1.14.13.110]. Enzyme: geranylgeraniol 18-hydroxylase.
Geranylgeranyl diphosphate <=> Fusicocca-2,10(14)-diene. Reaction R09123: Geranylgeranyl diphosphate <=> Fusicocca-2,10(14)-diene + Diphosphate [EC 4.2.3.43]. Catalysed by fusicocca-2,10(14)-diene synthase (PADC4, K14047).
Geranylgeranyl diphosphate <=> all-trans-Hexaprenyl diphosphate. Reaction R09246: Geranylgeranyl diphosphate + 2 Isopentenyl diphosphate <=> all-trans-Hexaprenyl diphosphate + 2 Diphosphate [EC 2.5.1.82]. Catalysed by hexaprenyl diphosphate synthase (hexPS, COQ1, K05355); hexaprenyl diphosphate synthase (gdS-2, K21268).
Geranylgeranyl diphosphate <=> all-trans-Nonaprenyl diphosphate. Reaction R09251: Geranylgeranyl diphosphate + 5 Isopentenyl diphosphate <=> all-trans-Nonaprenyl diphosphate + 5 Diphosphate [EC 2.5.1.85]. Catalysed by all-trans-nonaprenyl-diphosphate synthase (SPS, sds, K05356).
Geranylgeranyl diphosphate <=> (13E)-Labda-7,13-dien-15-ol. Reaction R09874: Geranylgeranyl diphosphate + H2O <=> (13E)-Labda-7,13-dien-15-ol + Diphosphate [EC 3.1.7.10]. Catalysed by (13E)-labda-7,13-dien-15-ol synthase (K16086).
Geranylgeranyl diphosphate <=> (E,E)-Geranyllinalool. Reaction R10533: Geranylgeranyl diphosphate + H2O <=> (E,E)-Geranyllinalool + Diphosphate [EC 4.2.3.144]. Catalysed by geranyllinalool synthase (TPS04, GES, K17982).
(E,E)-Geranyllinalool <=> (E,E)-4,8,12-Trimethyltrideca-1,3,7,11-tetraene. Reaction R10562: (E,E)-Geranyllinalool + [Reduced NADPH---hemoprotein reductase] + Oxygen <=> (E,E)-4,8,12-Trimethyltrideca-1,3,7,11-tetraene + But-3-en-2-one + [Oxidized NADPH---hemoprotein reductase] + 2 H2O [EC 1.14.14.58, 1.14.-.-]. Catalysed by trimethyltridecatetraene/dimethylnonatriene synthase (CYP82G1, K17961); trimethyltridecatetraene/dimethylnonatriene synthase (CYP92C5, K22639).
Geranylgeranyl diphosphate <=> ent-8alpha-Hydroxylabd-13-en-15-yl diphosphate. Reaction R11820: ent-8alpha-Hydroxylabd-13-en-15-yl diphosphate <=> Geranylgeranyl diphosphate + H2O [EC 4.2.1.173]. Catalysed by ent-8alpha-hydroxylabd-13-en-15-yl diphosphate synthase (CPS4, K22946).
ent-8alpha-Hydroxylabd-13-en-15-yl diphosphate <=> ent-13-epi-Manoyl oxide. Reaction R11851: ent-8alpha-Hydroxylabd-13-en-15-yl diphosphate <=> ent-13-epi-Manoyl oxide + Diphosphate [EC 4.2.3.186]. Catalysed by ent-13-epi-manoyl oxide synthase (KSL2, K22947).
Reaction R11869: Geranylgeranyl diphosphate <=> (-)-Kolavenyl diphosphate [EC 5.5.1.28]. Catalysed by (-)-kolavenyl diphosphate synthase (K22948).
ent-Copalyl diphosphate <=> ent-Cassa-12,15-diene. Reaction R09119: ent-Copalyl diphosphate <=> ent-Cassa-12,15-diene + Diphosphate [EC 4.2.3.28]. Catalysed by ent-cassa-12,15-diene synthase (KSL7, DTC1, K14036).
ent-Cassa-12,15-diene <=> ent-11beta-Hydroxycassa-12,15-diene. Reaction R09866: ent-Cassa-12,15-diene + Oxygen + [Reduced NADPH---hemoprotein reductase] <=> ent-11beta-Hydroxycassa-12,15-diene + [Oxidized NADPH---hemoprotein reductase] + H2O [EC 1.14.14.112, 1.14.13.145]. Catalysed by ent-cassa-12,15-diene 11-hydroxylase / oryzalexin D synthase (CYP76M7_8, K16084).
ent-Cassa-12,15-diene <=> ent-3beta-Hydroxycassa-12,15-dien-2-one. Reaction R11981: ent-Cassa-12,15-diene + 3 [Reduced NADPH---hemoprotein reductase] + 3 Oxygen <=> ent-3beta-Hydroxycassa-12,15-dien-2-one + 3 [Oxidized NADPH---hemoprotein reductase] + 4 H2O [EC 1.14.14.69]. Catalysed by ent-cassadiene hydroxylase (CYP71Z7, K21291).
ent-Copalyl diphosphate <=> (+)-Sandaracopimaradiene. Reaction R09120: ent-Copalyl diphosphate <=> (+)-Sandaracopimaradiene + Diphosphate [EC 4.2.3.29]. Catalysed by ent-sandaracopimaradiene/labdatriene synthase (KSL10, K14037).
(+)-Sandaracopimaradiene <=> ent-Sandaracopimaradien-3beta-ol. Reaction R11656: (+)-Sandaracopimaradiene + [Reduced NADPH---hemoprotein reductase] + Oxygen <=> ent-Sandaracopimaradien-3beta-ol + [Oxidized NADPH---hemoprotein reductase] + H2O [EC 1.14.14.70, 1.14.13.191]. Catalysed by ent-sandaracopimaradiene 3-hydroxylase / syn-pimaradiene 3-monooxygenase (CYP701A8, K21719).
ent-Sandaracopimaradien-3beta-ol <=> Oryzalexin E. Reaction R11657: ent-Sandaracopimaradien-3beta-ol + [Reduced NADPH---hemoprotein reductase] + Oxygen <=> Oryzalexin E + [Oxidized NADPH---hemoprotein reductase] + H2O [EC 1.14.14.122, 1.14.13.192]. Catalysed by oryzalexin E synthase (CYP76M6, K21718).
ent-Sandaracopimaradien-3beta-ol <=> Oryzalexin D. Reaction R11658: ent-Sandaracopimaradien-3beta-ol + [Reduced NADPH---hemoprotein reductase] + Oxygen <=> Oryzalexin D + [Oxidized NADPH---hemoprotein reductase] + H2O [EC 1.14.14.123, 1.14.13.193]. Catalysed by ent-cassa-12,15-diene 11-hydroxylase / oryzalexin D synthase (CYP76M7_8, K16084).
ent-Copalyl diphosphate <=> ent-Pimara-8(14),15-diene. Reaction R09121: ent-Copalyl diphosphate <=> ent-Pimara-8(14),15-diene + Diphosphate [EC 4.2.3.30]. Catalysed by ent-pimara-8(14),15-diene synthase (KSL5, K14038).
ent-Copalyl diphosphate <=> ent-Isokaurene. Reaction R09903: ent-Copalyl diphosphate <=> ent-Isokaurene + Diphosphate [EC 4.2.3.103]. Catalysed by ent-isokaurene synthase (KSL6, K16082).
ent-Isokaurene <=> ent-2alpha-Hydroxyisokaurene. Reaction R09861: ent-Isokaurene + Oxygen + [Reduced NADPH---hemoprotein reductase] <=> ent-2alpha-Hydroxyisokaurene + H2O + [Oxidized NADPH---hemoprotein reductase] [EC 1.14.14.76, 1.14.13.143]. Catalysed by ent-isokaurene hydroxylase (CYP71Z6, K16083).
ent-2alpha-Hydroxyisokaurene <=> ent-2alpha,3alpha-Dihydroxyisokaurene. Reaction R11978: ent-2alpha-Hydroxyisokaurene + Oxygen + [Reduced NADPH---hemoprotein reductase] <=> ent-2alpha,3alpha-Dihydroxyisokaurene + H2O + [Oxidized NADPH---hemoprotein reductase] [EC 1.14.14.76]. Catalysed by ent-isokaurene hydroxylase (CYP71Z6, K16083).
Reaction R08401: ent-Kaurene <=> Stevioside.
ent-7alpha-Hydroxykaur-16-en-19-oic acid <=> 6beta,7beta-Dihydroxykaurenoic acid. Reaction R06296: ent-7alpha-Hydroxykaur-16-en-19-oic acid + [Reduced NADPH---hemoprotein reductase] + Oxygen <=> 6beta,7beta-Dihydroxykaurenoic acid + [Oxidized NADPH---hemoprotein reductase] + H2O [EC 1.14.14.107]. Catalysed by ent-kaurenoic acid monooxygenase (KAO, CYP88A, K04123).
Reaction R06617: Gibberellin A4 <=> Gibberellin A7. Catalysed by GA4 desaturase (DES, K12920).
Reaction R06618: Gibberellin A7 <=> Gibberellin A3. Catalysed by cytochrome P450 monooxygenase 3 (P450III, CYP69A, K12919).
Isocorypalmine <=> Columbamine. Reaction R03722: Isocorypalmine + 2 Oxygen <=> Columbamine + 2 Hydrogen peroxide [EC 1.3.3.8]. Catalysed by tetrahydroprotoberberine oxidase / dihydrobenzophenanthridine oxidase (STOX, DBOX, K22089).
Columbamine <=> Berberine. Reaction R00044: 2 Columbamine + Oxygen <=> 2 Berberine + 2 H2O [EC 1.21.3.2]. Enzyme: columbamine oxidase.
Columbamine <=> Palmatine. Reaction R03721: S-Adenosyl-L-methionine + Columbamine <=> S-Adenosyl-L-homocysteine + Palmatine [EC 2.1.1.118]. Catalysed by columbamine O-methyltransferase (K13398).
Palmatine <=> Corydaline. Reaction R07241: S-Adenosyl-L-methionine + Palmatine + 2 NADPH <=> S-Adenosyl-L-homocysteine + Corydaline + 2 NADP+ [EC 2.1.1.147]. Enzyme: corydaline synthase.
Isocorypalmine <=> Tetrahydropalmatine. Reaction R04077: S-Adenosyl-L-methionine + Isocorypalmine <=> S-Adenosyl-L-homocysteine + Tetrahydropalmatine [EC 2.1.1.89]. Enzyme: tetrahydrocolumbamine 2-O-methyltransferase.
Tetrahydropalmatine <=> Hydrogen peroxide. Reaction R08795: Tetrahydropalmatine + 2 Oxygen + H+ <=> Palmatine + 2 Hydrogen peroxide [EC 1.3.3.8]. Catalysed by tetrahydroprotoberberine oxidase / dihydrobenzophenanthridine oxidase (STOX, DBOX, K22089).
(S)-Canadine <=> Berberine. Reaction R02880: (S)-Canadine + 2 Oxygen + H+ <=> Berberine + 2 Hydrogen peroxide [EC 1.3.3.8]. Catalysed by tetrahydroprotoberberine oxidase / dihydrobenzophenanthridine oxidase (STOX, DBOX, K22089).
(S)-cis-N-Methylcanadine <=> Allocryptopine. Reaction R03842: (S)-cis-N-Methylcanadine + [Reduced NADPH---hemoprotein reductase] + Oxygen <=> Allocryptopine + [Oxidized NADPH---hemoprotein reductase] + H2O [EC 1.14.14.97]. Catalysed by methyltetrahydroprotoberberine 14-monooxygenase (CYP82N4, K21692).
4'-O-Desmethyl-3-O-acetylpapaveroxine <=> 4'-O-Desmethylpapaveroxine. Reaction R11694: 4'-O-Desmethyl-3-O-acetylpapaveroxine + H2O <=> 4'-O-Desmethylpapaveroxine + Acetate [EC 3.1.1.105]. Catalysed by 3-O-acetylpapaveroxine carboxylesterase (CXE1, K22097).
Reaction R07508: beta-Tocopherol <=> alpha-Tocopherol.
Reaction R04801: all-trans-Neurosporene <=> beta-Zeacarotene [EC 5.5.1.19]. Catalysed by lycopene beta-cyclase (lcyB, crtL1, K06443).
all-trans-Neurosporene <=> Chloroxanthin. Reaction R07532: all-trans-Neurosporene + H2O <=> Chloroxanthin [EC 4.2.1.131]. Catalysed by carotenoid 1,2-hydratase (crtC, K09844).
Chloroxanthin <=> 3,4-Dihydrospheroidene. Reaction R07533: Chloroxanthin + S-Adenosyl-L-methionine <=> 3,4-Dihydrospheroidene + S-Adenosyl-L-homocysteine [EC 2.1.1.210]. Catalysed by demethylspheroidene O-methyltransferase (crtF, K09846).
Reaction R07534: Chloroxanthin <=> Demethylspheroidene [EC 1.3.99.27]. Catalysed by 1-hydroxycarotenoid 3,4-desaturase (crtD, K09845).
Demethylspheroidene <=> Spheroidene. Reaction R07535: Demethylspheroidene + S-Adenosyl-L-methionine <=> Spheroidene + S-Adenosyl-L-homocysteine [EC 2.1.1.210]. Catalysed by demethylspheroidene O-methyltransferase (crtF, K09846).
Spheroidene <=> Hydroxyspheroidene. Reaction R07536: Spheroidene + H2O <=> Hydroxyspheroidene [EC 4.2.1.131]. Catalysed by carotenoid 1,2-hydratase (crtC, K09844).
Hydroxyspheroidene <=> Hydroxyspheroidenone. Reaction R07538: Hydroxyspheroidene + 2 Oxygen + 4 Reduced ferredoxin + 4 H+ <=> Hydroxyspheroidenone + 3 H2O + 4 Oxidized ferredoxin [EC 1.14.15.9]. Catalysed by spheroidene monooxygenase (crtA, K09847).
Spheroidene <=> Spheroidenone. Reaction R07537: Spheroidene + 2 Oxygen + 4 Reduced ferredoxin + 4 H+ <=> Spheroidenone + 3 H2O + 4 Oxidized ferredoxin [EC 1.14.15.9]. Catalysed by spheroidene monooxygenase (crtA, K09847).
Spheroidenone <=> Hydroxyspheroidenone. Reaction R07539: Spheroidenone + H2O <=> Hydroxyspheroidenone [EC 4.2.1.131]. Catalysed by carotenoid 1,2-hydratase (crtC, K09844).
Links Acetoacetyl-CoA + Piperideine and CoA + Pelletierine. Reaction R05129: Piperideine + Acetoacetyl-CoA + H2O <=> Pelletierine + CoA + CO2.
Reaction R05130: Piperideine + Pelletierine <=> L-(+)-Anaferine.
Reaction R05131: Pelletierine <=> N-Methylpelletierine.
Reaction R08425: N-Methylpelletierine <=> Pseudopelletierine.
Isopentenyl diphosphate + Geranyl diphosphate <=> 2-cis,6-trans-Farnesyl diphosphate. Reaction R08528: Geranyl diphosphate + Isopentenyl diphosphate <=> 2-cis,6-trans-Farnesyl diphosphate + Diphosphate [EC 2.5.1.68]. Catalysed by short-chain Z-isoprenyl diphosphate synthase (uppS, K12503).
2-cis,6-trans-Farnesyl diphosphate <=> trans,octacis-Decaprenyl diphosphate. Reaction R09244: 2-cis,6-trans-Farnesyl diphosphate + 7 Isopentenyl diphosphate <=> trans,octacis-Decaprenyl diphosphate + 7 Diphosphate [EC 2.5.1.86]. Catalysed by trans,polycis-decaprenyl diphosphate synthase (K14215).
2-cis,6-trans-Farnesyl diphosphate <=> trans,polycis-Polyprenyl diphosphate. Reaction R09731: 2-cis,6-trans-Farnesyl diphosphate + n Isopentenyl diphosphate <=> n Diphosphate + trans,polycis-Polyprenyl diphosphate [EC 2.5.1.88]. Catalysed by trans,polycis-polyprenyl diphosphate synthase (K21273).
Isopentenyl diphosphate <=> 2-cis,6-cis-Farnesyl diphosphate. Reaction R09633: Dimethylallyl diphosphate + 2 Isopentenyl diphosphate <=> 2 Diphosphate + 2-cis,6-cis-Farnesyl diphosphate [EC 2.5.1.92]. Catalysed by (2Z,6Z)-farnesyl diphosphate synthase (ZFPS, K15887).
Dimethylallyl diphosphate <=> tRNA containing 6-isopentenyladenosine. Reaction R01122: Dimethylallyl diphosphate + tRNA adenine <=> Diphosphate + tRNA containing 6-isopentenyladenosine [EC 2.5.1.75]. Catalysed by tRNA dimethylallyltransferase (miaA, TRIT1, K00791).
Reaction R08077: tRNA containing 6-isopentenyladenosine <=> cis-Prenyl-tRNA.
Reaction R08078: cis-Prenyl-tRNA <=> cis-Zeatin riboside monophosphate.
Links cis-Zeatin riboside monophosphate and cis-Zeatin riboside. Reaction R08079: cis-Zeatin riboside monophosphate + H2O <=> cis-Zeatin riboside + Orthophosphate.
